One subsystem of Casini2022 - genome scale metabolic model (iMTD22IC) of Methanothermobacter thermautotrophicus Delta H (BioModels MODEL2211290001), a genome-scale metabolic model of Methanothermobacter thermautotrophicus str. Delta H: 16 reactions and 13 genes.

- D-Fructose 6-phosphate + L-Glutamine ⇌ D-Glucosamine 6-phosphate + L-Glutamate in the cytosol. GlmS: Glutamine-fructose-6-phosphate transaminase (EC 2.6.1.16), encoded by ISG35_00770.
- D-Glucosamine 6-phosphate ⇌ D-Glucosamine 1-phosphate in the cytosol. GlmM: Phosphoglucosamine mutase (EC 5.4.2.10), encoded by ISG35_07615 or ISG35_08450.
- Acetyl-CoA + D-Glucosamine 1-phosphate ⇌ N-Acetyl-D-glucosamine 1-phosphate + Coenzyme A, CoA-SH + Intracellular proton, H+_c in the cytosol. GlmU: Glucosamine-1-phosphate N-acetyltransferase (bifunctional) (EC 2.3.1.157), encoded by ISG35_07610.
- N-Acetyl-D-glucosamine 1-phosphate + UTP, Uridine 5'-triphosphate, Uridine triphosphate ⇌ Diphosphate + UDP-N-acetyl-D-glucosamine, UDP-GlcNAc in the cytosol. GlmU: UDP-N-acetylglucosamine diphosphorylase (bifunctional) (EC 2.7.7.23), encoded by ISG35_07610.
- UDP-N-acetyl-D-glucosamine, UDP-GlcNAc ⇌ UDP-N-acetyl-D-mannosamine in the cytosol. WecB: UDP-N-acetylglucosamine 2-epimerase (non hydrolysing) (EC 5.1.3.14), encoded by ISG35_03930.
- H2O + 2 NAD+ + UDP-N-acetyl-D-mannosamine ⇌ 3 Intracellular proton, H+_c + 2 NADH + UDP-N-acetyl-D-mannosaminouronate in the cytosol. WecC: UDP-N-acetyl-D-mannosamine oxidoreductase (EC 1.1.1.336), encoded by ISG35_03925.
- N-Acetyl-D-galactosamine + 2 NAD+ + H2O ⇌ N-acetylaltrosaminuronic acid + 2 NADH + 3 Intracellular proton, H+_c in the cytosol. N-acetylaltrosaminuronic acid synthesis  (just intermediate), no gene assigned.
- UDP-N-acetyl-D-glucosamine, UDP-GlcNAc ⇌ UDP-N-acetyl-D-galactosamine in the cytosol. UDP N acetylglucosamine 4 epimerase (EC 5.1.3.7), encoded by ISG35_02915.
- UDP-N-acetyl-D-galactosamine + H2O ⇌ N-Acetyl-D-galactosamine + UDP, Uridine 5'-diphosphate in the cytosol. N-ACETYL-D-acetylgalactosamine synthesis (epimerase and hydrolysis), encoded by ISG35_03930.
- D-Glucose 6-phosphate, D-glucopyranose 6-phosphate + UDPG, UDP-glucose, UDP-D-glucose ⇌ Alpha,alpha'-Trehalose 6-phosphate + UDP, Uridine 5'-diphosphate in the cytosol. OtsA: Alpha,alpha-trehalose-phosphate synthase (UDP-forming) (EC 2.4.1.15), encoded by ISG35_08445.
- H2O + Alpha,alpha'-Trehalose 6-phosphate ⇌ Phosphate + alpha,alpha-Trehalose, Trehalose, TRHL in the cytosol. OtsB: Trehalose-phosphatase (EC 3.1.3.12), encoded by ISG35_08460.
- D-Fructose 6-phosphate ⇌ D-Mannose 6-phosphate in the cytosol. ManC: Mannose-6-phosphate isomerase (EC 5.3.1.8), encoded by ISG35_01630.
- D-Mannose 6-phosphate ⇌ D-Mannose 1-phosphate, alpha-D-Mannose 1-phosphate, Mannose 1-phosphate in the cytosol. ManB: Phosphomannomutase (EC 5.4.2.8), encoded by ISG35_07585.
- Guanosine 5'-diphosphate + D-Mannose 1-phosphate, alpha-D-Mannose 1-phosphate, Mannose 1-phosphate → GDP-mannose, GDP-D-mannose, GDP-alpha-D-mannose + Phosphate in the cytosol. Mannose-1-phosphate guanylyltransferase (GDP) (EC 2.7.7.22), encoded by ISG35_08455.
- GDP-mannose, GDP-D-mannose, GDP-alpha-D-mannose ⇌ GDP-4-dehydro-6-deoxy-D-mannose, GDP-4-dehydro-D-rhamnose, GDP-4-dehydro-6-deoxy-D-talose + H2O in the cytosol. GDP-D-mannose dehydratase (EC 4.2.1.47), encoded by ISG35_01535.
- Guanosine 5'-triphosphate + D-Mannose 1-phosphate, alpha-D-Mannose 1-phosphate, Mannose 1-phosphate → GDP-mannose, GDP-D-mannose, GDP-alpha-D-mannose + Diphosphate in the cytosol. Mannose 1 phosphate guanylyltransferase (GTP) (EC 2.7.7.13), encoded by ISG35_08455.

Subsystem: Sugar Biosynthesis